Il12rb1+Il12rb2
Organism: Mus musculus

Ligands in cell-cell communication lists:
- Il12a+Il12b: listed by CellChatDB v2, LIANA mouse consensus; IL12 signalling; secreted signaling; PMID 26918147